Reaction: NADH + H+ + 4-Oxoretinal <-> NAD+ + 4-Oxoretinol (SABIO-RK)
MetaNetX Reaction: MNXR133788

Homo sapiens: alcohol dehydrogenase (EC 1.1.1.1), ADH1B (P00325). Source: Kinetics of human alcohol dehydrogenase with ring-oxidized retinoids: effect of Tween 80 (PMID 15369820).
  - H+ + NADH + 4-Oxoretinal => NAD+ + 4-Oxoretinol; recombinant; pH 7.5, 25 °C; kcat 0.1667 ± 0.01667 s^-1, concentration(4-Oxoretinal) 2.5e-06 to 0.00025 M, Km(4-Oxoretinal) 2.5e-05 ± 3e-06 M, kcat/Km(4-Oxoretinal) 6667 ± 1000 M^-1 s^-1, concentration(NADH) 0.001 M
  - 4-Oxoretinal + NADH + H+ => NAD+ + 4-Oxoretinol; recombinant; pH 7.5, 25 °C; Km(4-Oxoretinal) 2.7e-05 ± 5e-06 M, concentration(4-Oxoretinal) 2.7e-06 to 0.00027 M, kcat/Km(4-Oxoretinal) 2.913e+05 ± 7e+04 M^-1 s^-1, concentration(NADH) 0.001 M, kcat 7.833 ± 1.167 s^-1
Homo sapiens: alcohol dehydrogenase (EC 1.1.1.1), ADH4 (P08319). Source: Kinetics of human alcohol dehydrogenase with ring-oxidized retinoids: effect of Tween 80 (PMID 15369820).
  - NADH + 4-Oxoretinal + H+ => NAD+ + 4-Oxoretinol; recombinant; pH 7.5, 25 °C; kcat/Km(4-Oxoretinal) 1.137e+06 ± 3e+05 M^-1 s^-1, concentration(4-Oxoretinal) 1.7e-06 to 0.00017 M, kcat 20 ± 2.333 s^-1, Km(4-Oxoretinal) 1.7e-05 ± 4e-06 M, concentration(NADH) 0.00077 M